Tff2 (MGI:MGI:1306805)
GO-CAM causal activity model. Organism: Mus musculus.

Annotated activities:
- Tff2 has CXCR4 chemokine receptor binding [PMID 19064997]
- Tff2 acts causally upstream of or within positive regulation of cell population proliferation [PMID 11805131, PMID 19064997]
- Tff2 acts causally upstream of or within negative regulation of gastric acid secretion [PMID 11805131]
- Tff2 acts causally upstream of or within negative regulation of inflammatory response [PMID 17982128]
- Tff2 acts causally upstream of or within regulation of cell migration [PMID 19064997]
- Tff2 acts causally upstream of or within positive regulation of ERK1 and ERK2 cascade [PMID 19064997]
- Tff2 acts causally upstream of or within calcium-mediated signaling [PMID 19064997]
- Tff2 acts causally upstream of or within negative regulation of macrophage activation [PMID 17101660]
- Tff2 acts causally upstream of or within chemokine-mediated signaling pathway [PMID 19064997]
Other statements:
- Tff2 (located in extracellular region (part of stomach mucosa)) [PMID 20138039]
- Tff2 (located in extracellular region) [PMID 19064997]